Enzyme: 2-hydroxyflavanone C-glucosyltransferase
EC 2.4.1.360
Class: Transferases > Glycosyltransferases > Hexosyltransferases
Systematic name: UDP-alpha-D-glucose:2'-hydroxy-beta-oxodihydrochalcone C6/8-beta-D-glucosyltransferase
Also called: OsCGT

## Reaction
UDP-alpha-D-glucose + a 2'-hydroxy-beta-oxodihydrochalcone = UDP + a 3'-(beta-D-glucopyranosyl)-2'-hydroxy-beta-oxodihydrochalcone

## Reactions in KEGG
UDP-glucose + 2'-Hydroxy-beta-oxodihydrochalcone <=> UDP + 3'-(beta-D-Glucopyranosyl)-2'-hydroxy-beta-oxodihydrochalcone (R12290)

## Substrates
UDP-alpha-D-glucose; 2'-hydroxy-beta-oxodihydrochalcone

## Products
UDP; 3'-(beta-D-glucopyranosyl)-2'-hydroxy-beta-oxodihydrochalcone

## Comment
The enzyme has been characterized in Oryza sativa (rice), various Citrus spp., Glycine max (soybean), and Fagopyrum esculentum (buckwheat). Flavanone substrates require a 2-hydroxy group. The meta-stable flavanone substrates such as 2-hydroxynaringenin exist in an equilibrium with open forms such as 1-(4-hydroxyphenyl)-3-(2,4,6-trihydroxyphenyl)propane-1,3-dione, which are the actual substrates for the glucosyl-transfer reaction (see EC 1.14.14.162, flavanone 2-hydroxylase). The enzyme can also act on dihydrochalcones. The enzymes from citrus plants can catalyse a second C-glycosylation reaction at position 5.

## Orthologs
2-hydroxyflavanone C-glucosyltransferase (CGT, K23154)

## History
EC 2.4.1.360 created 2018

## References
Brazier-Hicks M et al. The C-glycosylation of flavonoids in cereals. J Biol Chem 284:17926-34 (2009) PMID:19411659
Nagatomo Y et al. Purification, molecular cloning and functional characterization of flavonoid C-glucosyltransferases from Fagopyrum esculentum M. (buckwheat) cotyledon. Plant J 80:437-48 (2014) PMID:25142187
Hirade Y et al. Identification and functional analysis of 2-hydroxyflavanone C-glucosyltransferase in soybean (Glycine max). FEBS Lett 589:1778-86 (2015) PMID:25979175
Ito T et al. C-Glycosyltransferases catalyzing the formation of di-C-glucosyl flavonoids in citrus plants. Plant J 91:187-198 (2017) PMID:28370711
